diphtheria toxin fragment A
Mus musculus, Comparative Toxicogenomics Database, MeSH C029795

Diphtheria toxin fragment A results in increased expression of protein:
- Lep (PMID 7489415)

Interactions in context:
- diphtheria toxin fragment A promotes the reaction [Dietary Fats results in increased expression of LEP protein] (PMID 7489415)

Effects on cell and tissue processes:
- diphtheria toxin fragment A results in decreased brown fat cell proliferation, in Body Regions (PMID 7489415)
- diphtheria toxin fragment A promotes the reaction [Dietary Fats results in increased lipid biosynthetic process], in Body Regions (PMID 7489415)
- diphtheria toxin fragment A results in increased lipid biosynthetic process, in Body Regions (PMID 7489415)
